MNXR168312: reaction in the MetaNetX namespace

Reaction: 1-octadecanoyl-2-(9Z,12Z-octadecadienoyl)-sn-glycero-3-phosphate (MNXM32532) + H2O (WATER) = 1-octadecanoyl-2-(9Z,12Z)-octadecadienoyl-sn-glycerol (MNXM49515) + phosphate (MNXM9)
Mass and charge balanced.
Compounds:
- 1-octadecanoyl-2-(9Z,12Z-octadecadienoyl)-sn-glycero-3-phosphate (MNXM32532; chebi:77098), C39H71O8P, charge -2, SMILES CCCCC/C=C\C/C=C\CCCCCCCC(=O)O[C@H](COC(=O)CCCCCCCCCCCCCCCCC)COP(=O)([O-])[O-]
- H2O (WATER; mnx:WATER), H2O, charge 0, SMILES [H]O[H]
- 1-octadecanoyl-2-(9Z,12Z)-octadecadienoyl-sn-glycerol (MNXM49515; chebi:77097), C39H72O5, charge 0, SMILES CCCCC/C=C\C/C=C\CCCCCCCC(=O)O[C@@H](CO)COC(=O)CCCCCCCCCCCCCCCCC
- phosphate (MNXM9; chebi:43474), HO4P, charge -2, SMILES [H]OP(=O)([O-])[O-]

The same reaction in each source database:
- Rhea 43288: 1-octadecanoyl-2-(9Z,12Z-octadecadienoyl)-sn-glycero-3-phosphate + H2O = 1-octadecanoyl-2-(9Z,12Z)-octadecadienoyl-sn-glycerol + phosphate
